Category: LTQ
Organism: Homo sapiens
Source: UniProt keyword, keyword

Members (5):
1. LOX, LOXL1, LOXL2, LOXL3, LOXL4